Text mining of the figure suggests these Homo sapiens genes: FGF10, FGFR2, SPRY1, SPRY2, CCND2, CCND1, SHH

Caption: Proposed functions of Spry1 and Spry2 in regulation of eyelid closure. Spry1 and Spry2 a) redundantly and negatively modulate FGF signaling in the conjunctival epithelial cells to suppress cell proliferation, b) mediate eyelid epithelial-mesenchymal communication (reflected by reduced Shh and increased Wnt signaling in Spry CKO eyelids) and c) regulate peridermal cell motility (ERK-independent modulation of phospho-c-Jun levels and F actin polymerization). The FGF signaling pathway modulated by Sprys is likely to be initiated by FGF10 from the eyelid mesenchyme.
Paper: Spry1 and Spry2 are necessary for eyelid closure. Murali R. Kuracha, et al. Dev Biol. ;383(2):10.1016/j.ydbio.2013.09.014. PMC3857020, F10
Pathway figure: Proposed functions of Spry1 and Spry2 in regulation of eyelid closure
